TANC1 (Homo sapiens): relations recorded in PhosphoSitePlus

TANC1 has its phosphorylation controlled by CDK2 [PMID 18847512, 21712546, 23312004, 24719451, 25159151, 25850435 and 1 more].